verlukast
Dreissena polymorpha, Comparative Toxicogenomics Database, MeSH C059141

Verlukast results in decreased activity of protein:
- ABCC1 (PMID 26929997)

Interactions in context:
- [verlukast results in decreased activity of ABCC1 protein] which results in decreased export of calcein AM (PMID 26929997)
